Candidate Homo sapiens genes, from OCR of the figure and alias matching: AKT1, PIK3R6, AKT3, PIK3CG, PIK3R5, RBFOX1, SLC2A4, PIK3CA, PIK3CB, AKT2, PIK3CD, PIK3R3, PIK3R4

Caption: Insulin signalling pathway in cells of patients with type 2 diabetes mellitus.
Paper: Molecular Modulation of Osteoblasts and Osteoclasts in Type 2 Diabetes. Selvalakshmi Rathinavelu, et al. J Diabetes Res. 2018;2018:6354787. PMC6247387, Figure 2
Pathway figure: Insulin signalling pathway in cells of patients with type 2 diabetes mellitus
